ELOVL2 (Homo sapiens): relations recorded in Recon X
These relations were computed from reaction records, so a cited paper may support only one of the underlying steps.

ELOVL2 catalyses a step that follows the step catalysed by ACAA2 [PMID 6361812, 8132483, 14598172, 20195903, 20490924]; ACADM [PMID 6361812, 8132483, 14598172, 20195903, 20490924]; ACSM1 [PMID 3297476, 6361812, 8132483, 11470804, 14598172]; BBOX1 [PMID 6361812, 8132483, 9753662, 14598172]; CPT1A [PMID 44, 3955080, 6361812, 7551818, 7977144, 8132483 and 31 more]; CPT1B [PMID 44, 3955080, 6361812, 7551818, 7977144, 8132483 and 31 more]; CPT1C [PMID 44, 3955080, 6361812, 7551818, 7977144, 8132483 and 31 more]; CPT2 [PMID 44, 3955080, 6361812, 7551818, 7977144, 8132483 and 31 more]; ECHS1 [PMID 6361812, 8132483, 14598172, 20195903, 20490924]; HADH [PMID 6361812, 8132483, 14598172, 20195903, 20490924]; IDH1 [PMID 1735445, 1988962, 2355017, 6361812, 7892212, 8132483 and 1 more]; IDH2 [PMID 1735445, 1988962, 2355017, 6361812, 7892212, 8132483 and 1 more]; SLC22A5 [PMID 6361812, 8132483, 9933568, 12827517, 12883891, 14598172]; SLC25A20 [PMID 6361812, 8132483, 14598172].
ELOVL2 catalyses a step that precedes the step catalysed by CPT1A [PMID 6361812, 8132483, 9691089, 12371743, 14598172, 18175080 and 1 more]; CPT1B [PMID 6361812, 8132483, 9344464, 12371743, 14598172, 18175080 and 1 more]; CPT1C [PMID 6361812, 8132483, 12371743, 14598172, 18175080, 20591710]; CPT2 [PMID 1528846, 6361812, 8132483, 12371743, 14598172, 18175080 and 1 more]; CRAT [PMID 3759988, 6361812, 8132483, 11257506, 14598172]; SLC25A20 [PMID 6361812, 8132483, 14598172]; SPR [PMID 1735445, 1988962, 2355017, 6361812, 7892212, 8132483 and 1 more].
ELOVL2 controls transport of the chemical (R)-carnitine [PMID 6361812, 8132483, 14598172]; butyryl-CoA(4-) [PMID 6361812, 8132483, 14598172].